Type: protein
Organism: Homo sapiens

Curated causal relations that act on it:
- TRIM68 (E3 ubiquitin-protein ligase TRIM68) down-regulates the quantity of [this protein] by ubiquitination.
  Evidence (PMID 24999993; Homo sapiens): Having shown that [this protein] positively influences IFN-β production and TRIM68 promotes ubiquitination and degradation of [this protein], we next set out to determine whether this ubiquitination was involved in the inhibition of IFN-β signalling. Our results suggest that TRIM68 degrades [this protein] at a point of pathway convergence in which downstream events lead to the activation of both NF-kappaB and IRF3.
- TRIM68 (E3 ubiquitin-protein ligase TRIM68) destabilizes [this protein] by ubiquitination.
  Evidence (PMID 24999993; Homo sapiens): Our results suggest that TRIM68 degrades [this protein] at a point of pathway convergence in which downstream events lead to the activation of both NF-kappaB and IRF3. TRIM68 polyubiquitinates [this protein] leading to its degradation via its RING domain which also plays an important role in TRIM68 negative inhibition on IFN-beta production.

Regulated entity: TFG
Identifier: Q92734
Protein name: Protein TFG